mir-34 (WB:WBGene00003262)
GO-CAM causal activity model. Organism: Caenorhabditis elegans.

Annotated activities:
- mir-34 acts in response to radiation [mutant phenotype: PMID 19421141]
- mir-34 acts in DNA damage response [mutant phenotype: PMID 19421141]
- mir-34 acts in negative regulation of autophagy [genetic interaction: PMID 22081425]
- mir-34 acts in response to heat [mutant phenotype: PMID 22081425]
- mir-34 acts in determination of adult lifespan [mutant phenotype: PMID 22081425]
- mir-34 acts in response to oxidative stress [mutant phenotype: PMID 22081425]
- mir-34 acts in apoptotic process [mutant phenotype: PMID 19421141]